Organism: Homo sapiens
Modification: phosphorylation

Substrates and sites (the sources may list a subunit or partner of the modifying enzyme):
DVL2: Ser298 [REACH, SIGNOR; PMID 23371553]; Ser480 [REACH, SIGNOR; PMID 23371553]

Enzyme: RIPK4
Protein name: Receptor-interacting serine/threonine-protein kinase 4